MAN1A1 (Homo sapiens): relations recorded in Recon X
Pathway Commons derived these pairs by rule from the database's reactions. Any PMIDs belong to those reactions, and may not test the pair.

MAN1A1 catalyses a step that follows the step catalysed by MAN1A2 [PMID 9592125, 10915796]; MAN1C1 [PMID 9592125, 10915796].
MAN1A1 catalyses a step that precedes the step catalysed by MAN1A2 [PMID 9592125, 10915796]; MAN1C1 [PMID 9592125, 10915796]; MGAT1 [PMID 1702225, 1827260, 9592125, 10915796, 12621063].
MAN1A1 controls consumption of (alpha-D-mannosyl)7-beta-D-mannosyl-diacetylchitobiosyl-L-asparagine, isoform B (protein) [PMID 9592125, 10915796].
MAN1A1 controls production of D-mannose [PMID 9592125, 10915796].